# Gabra6+Gabrb3+Gabrg2
Organism: Mus musculus

Ligands in cell-cell communication lists:
- Slc32a1+Gad1: listed by CellChatDB v2; GABA-A signalling; non-protein signaling; PMID 34417930, 23038269
- Slc32a1+Gad2: listed by CellChatDB v2; GABA-A signalling; non-protein signaling; PMID 34417930, 23038269
- Slc6a1+Gad1: listed by CellChatDB v2; GABA-A signalling; non-protein signaling; PMID 34417930, 23038269
- Slc6a1+Gad2: listed by CellChatDB v2; GABA-A signalling; non-protein signaling; PMID 34417930, 23038269
- Slc6a11+Gad1: listed by CellChatDB v2; GABA-A signalling; non-protein signaling; PMID 34417930, 23038269
- Slc6a11+Gad2: listed by CellChatDB v2; GABA-A signalling; non-protein signaling; PMID 34417930, 23038269
- Slc6a12+Gad1: listed by CellChatDB v2; GABA-A signalling; non-protein signaling; PMID 34417930, 23038269
- Slc6a12+Gad2: listed by CellChatDB v2; GABA-A signalling; non-protein signaling; PMID 34417930, 23038269
- Slc6a13+Gad1: listed by CellChatDB v2; GABA-A signalling; non-protein signaling; PMID 34417930, 23038269
- Slc6a13+Gad2: listed by CellChatDB v2; GABA-A signalling; non-protein signaling; PMID 34417930, 23038269
- Slc6a6+Gad1: listed by CellChatDB v2; GABA-A signalling; non-protein signaling; PMID 34417930, 23038269
- Slc6a6+Gad2: listed by CellChatDB v2; GABA-A signalling; non-protein signaling; PMID 34417930, 23038269
- Slc6a8+Gad1: listed by CellChatDB v2; GABA-A signalling; non-protein signaling; PMID 34417930, 23038269
- Slc6a8+Gad2: listed by CellChatDB v2; GABA-A signalling; non-protein signaling; PMID 34417930, 23038269